Collagen biosynthesis and modifying enzymes (part 3 of 9)

Organism: Homo sapiens
Source: Reactome R-HSA-1650814; GO: collagen fibril organization (GO:0030199)

Part of: Collagen formation

Steps, following the curated links (steps without a link are placed after those that make their inputs), 23 in all:

(5) Glucosylation of collagen propeptide hydroxylysines
Inputs: PLOD3:Fe2+ dimer:Galactosyl-hydroxylysyl collagen propeptides [endoplasmic reticulum membrane] + UDP-Glc [endoplasmic reticulum lumen]
Outputs: UDP [endoplasmic reticulum lumen] + PLOD3:Fe2+ dimer:Glucosyl-galactosyl-hydroxylysyl collagen propeptides [endoplasmic reticulum membrane]
Catalyst: PLOD3:Fe2+ dimer [endoplasmic reticulum membrane], procollagen glucosyltransferase activity (EC 2.4.1.66)
The glucosyltransferase activity of PLOD3 adds glucose to procollagen galactosyl hydroxylysyl residues.
Where:
  PLOD3:Fe2+ dimer:Galactosyl-hydroxylysyl collagen propeptides = complex of PLOD3:Fe2+ dimer, Galactosyl-hydroxylysyl collagen propeptides
  PLOD3:Fe2+ dimer = complex of 2 PLOD3, 2 Fe2+
  Galactosyl-hydroxylysyl collagen propeptides = any of 5-Gal-Hyl collagen propeptides, 4-Hyp 5-Gal-Hyl collagen propeptides, 3,4-Hyp 5-Gal-Hyl collagen propeptides
  5-Gal-Hyl collagen propeptides = any of GalHyl-COL1A1(23-1464), GalHyl-COL2A1(26-1487), GalHyl-COL3A1(24-1466), GalHyl-COL5A1(38-1838), GalHyl-COL6A1, GalHyl-COL7A1, GalHyl-COL1A2(23-1366), GalHyl-COL4A2(26-1712), GalHyl-COL9A2, GalHyl-COL5A2(27-1499), GalHyl-COL6A2, GalHyl-COL8A2, GalHyl-COL11A2, GalHyl-COL4A3, GalHyl-COL9A3, GalHyl-COL5A3, GalHyl-COL6A3(26-3177), GalHyl-COL4A4, GalHyl-COL4A5, GalHyl-COL6A5, GalHyl-COL4A6, GalHyl-COL9A1, GalHyl-COL8A1(28-744), GalHyl-COL10A1, GalHyl-COL11A1(36-1806), GalHyl-COL12A1, GalHyl-COL13A1, GalHyl-COL14A1, GalHyl-COL19A1, GalHyl-COL15A1(28-1388), GalHyl-COL16A1, GalHyl-COL17A1(1-1497), GalHyl-COL18A1(24-1754), GalHyl-COL20A1, GalHyl-COL21A1, GalHyl-COL22A1, GalHyl-COL23A1, GalHyl-COL24A1, GalHyl-COL25A1(1-654), GalHyl-COL26A1, GalHyl-COL27A1(42-1860), GalHyl-COL28A1, GalHyl-COL6A6, GalHyl-COL4A1(24-1669)
  GalHyl-COL1A1(23-1464): with O5-galactosyl-L-hydroxylysine
  GalHyl-COL2A1(26-1487): with O5-galactosyl-L-hydroxylysine
  GalHyl-COL3A1(24-1466): with O5-galactosyl-L-hydroxylysine
  GalHyl-COL5A1(38-1838): with O5-galactosyl-L-hydroxylysine
  GalHyl-COL6A1: with O5-galactosyl-L-hydroxylysine
  GalHyl-COL7A1: with O5-galactosyl-L-hydroxylysine
  GalHyl-COL1A2(23-1366): with O5-galactosyl-L-hydroxylysine
  GalHyl-COL4A2(26-1712): with O5-galactosyl-L-hydroxylysine
  GalHyl-COL9A2: with O5-galactosyl-L-hydroxylysine
  GalHyl-COL5A2(27-1499): with O5-galactosyl-L-hydroxylysine
  GalHyl-COL6A2: with O5-galactosyl-L-hydroxylysine
  GalHyl-COL8A2: with O5-galactosyl-L-hydroxylysine
  GalHyl-COL11A2: with O5-galactosyl-L-hydroxylysine
  GalHyl-COL4A3: with O5-galactosyl-L-hydroxylysine
  GalHyl-COL9A3: with O5-galactosyl-L-hydroxylysine
  GalHyl-COL5A3: with O5-galactosyl-L-hydroxylysine
  GalHyl-COL6A3(26-3177): with O5-galactosyl-L-hydroxylysine
  GalHyl-COL4A4: with O5-galactosyl-L-hydroxylysine
  GalHyl-COL4A5: with O5-galactosyl-L-hydroxylysine
  GalHyl-COL6A5: with O5-galactosyl-L-hydroxylysine
  GalHyl-COL4A6: with O5-galactosyl-L-hydroxylysine
  GalHyl-COL9A1: with O5-galactosyl-L-hydroxylysine
  GalHyl-COL8A1(28-744): with O5-galactosyl-L-hydroxylysine
  GalHyl-COL10A1: with O5-galactosyl-L-hydroxylysine
  GalHyl-COL11A1(36-1806): with O5-galactosyl-L-hydroxylysine
  GalHyl-COL12A1: with O5-galactosyl-L-hydroxylysine
  GalHyl-COL13A1: with O5-galactosyl-L-hydroxylysine
  GalHyl-COL14A1: with O5-galactosyl-L-hydroxylysine
  GalHyl-COL19A1: with O5-galactosyl-L-hydroxylysine
  GalHyl-COL15A1(28-1388): with O5-galactosyl-L-hydroxylysine
  GalHyl-COL16A1: with O5-galactosyl-L-hydroxylysine
  GalHyl-COL17A1(1-1497): with O5-galactosyl-L-hydroxylysine
  GalHyl-COL18A1(24-1754): with O5-galactosyl-L-hydroxylysine
  GalHyl-COL20A1: with O5-galactosyl-L-hydroxylysine
  GalHyl-COL21A1: with O5-galactosyl-L-hydroxylysine
  GalHyl-COL22A1: with O5-galactosyl-L-hydroxylysine
  GalHyl-COL23A1: with O5-galactosyl-L-hydroxylysine
  GalHyl-COL24A1: with O5-galactosyl-L-hydroxylysine
  GalHyl-COL25A1(1-654): with O5-galactosyl-L-hydroxylysine
  GalHyl-COL26A1: with O5-galactosyl-L-hydroxylysine
  GalHyl-COL27A1(42-1860): with O5-galactosyl-L-hydroxylysine
  GalHyl-COL28A1: with O5-galactosyl-L-hydroxylysine
  GalHyl-COL6A6: with O5-galactosyl-L-hydroxylysine
  GalHyl-COL4A1(24-1669): with O5-galactosyl-L-hydroxylysine
  4-Hyp 5-Gal-Hyl collagen propeptides = any of 3x4Hyp-GalHyl-COL1A1(23-1464), 3x4Hyp-GalHyl-COL2A1(26-1487), 3x4Hyp-GalHyl-COL3A1(24-1466), 3x4Hyp-GalHyl-COL5A1(38-1838), 3x4Hyp-GalHyl-COL6A1, 3x4Hyp-GalHyl-COL7A1, 3x4Hyp-GalHyl-COL1A2(23-1366), 3x4Hyp-GalHyl-COL4A2(26-1712), 3x4Hyp-GalHyl-COL9A2, 3x4Hyp-GalHyl-COL5A2(27-1499), 3x4Hyp-GalHyl-COL6A2, 3x4Hyp-GalHyl-COL8A2, 3x4Hyp-GalHyl-COL11A2, 3x4Hyp-GalHyl-COL4A3(29-1670), 3x4Hyp-GalHyl-COL9A3, 3x4Hyp-GalHyl-COL5A3, 3x4Hyp-GalHyl-COL6A3(26-3177), 3x4Hyp-GalHyl-COL4A4, 3x4Hyp-GalHyl-COL4A5, 4Hyp-GalHyl-COL6A5, 3x4Hyp-GalHyl-COL4A6, 4Hyp-GalHyl-COL6A6, 3x4Hyp-GalHyl-COL9A1, 3x4Hyp-GalHyl-COL8A1(28-744), 3x4Hyp-GalHyl-COL10A1, 3x4Hyp-GalHyl-COL11A1(36-1806), 3x4Hyp-GalHyl-COL12A1, 3x4Hyp-GalHyl-COL13A1, 3x4Hyp-GalHyl-COL14A1, 3x4Hyp-GalHyl-COL19A1, 3x4Hyp-GalHyl-COL15A1(28-1388), 3x4Hyp-GalHyl-COL16A1, 3x4Hyp-GalHyl-COL17A1(1-1497), 3x4Hyp-GalHyl-COL18A1(24-1754), 3x4Hyp-GalHyl-COL20A1, 3x4Hyp-GalHyl-COL21A1, 3x4Hyp-GalHyl-COL22A1, 3x4Hyp-GalHyl-COL23A1, 3x4Hyp-GalHyl-COL24A1, 3x4Hyp-GalHyl-COL25A1(1-654), 3x4Hyp-GalHyl-COL26A1, 3x4Hyp-GalHyl-COL27A1(42-1860), 3x4Hyp-GalHyl-COL28A1, 3x4Hyp-GalHyl-COL4A1(28-1669)
  3x4Hyp-GalHyl-COL1A1(23-1464): with 3 x (2S,4R)-4-hydroxyproline, O5-galactosyl-L-hydroxylysine
  3x4Hyp-GalHyl-COL2A1(26-1487): with 3 x (2S,4R)-4-hydroxyproline, O5-galactosyl-L-hydroxylysine
  3x4Hyp-GalHyl-COL3A1(24-1466): with 3 x (2S,4R)-4-hydroxyproline, O5-galactosyl-L-hydroxylysine
  3x4Hyp-GalHyl-COL5A1(38-1838): with 3 x (2S,4R)-4-hydroxyproline, O5-galactosyl-L-hydroxylysine
  3x4Hyp-GalHyl-COL6A1: with 3 x (2S,4R)-4-hydroxyproline, O5-galactosyl-L-hydroxylysine
  3x4Hyp-GalHyl-COL7A1: with 3 x (2S,4R)-4-hydroxyproline, O5-galactosyl-L-hydroxylysine
  3x4Hyp-GalHyl-COL1A2(23-1366): with 3 x (2S,4R)-4-hydroxyproline, O5-galactosyl-L-hydroxylysine
  3x4Hyp-GalHyl-COL4A2(26-1712): with 3 x (2S,4R)-4-hydroxyproline, O5-galactosyl-L-hydroxylysine
  3x4Hyp-GalHyl-COL9A2: with 3 x (2S,4R)-4-hydroxyproline, O5-galactosyl-L-hydroxylysine
  3x4Hyp-GalHyl-COL5A2(27-1499): with 3 x (2S,4R)-4-hydroxyproline, O5-galactosyl-L-hydroxylysine
  3x4Hyp-GalHyl-COL6A2: with 3 x (2S,4R)-4-hydroxyproline, O5-galactosyl-L-hydroxylysine
  3x4Hyp-GalHyl-COL8A2: with 3 x (2S,4R)-4-hydroxyproline, O5-galactosyl-L-hydroxylysine
  3x4Hyp-GalHyl-COL11A2: with 3 x (2S,4R)-4-hydroxyproline, O5-galactosyl-L-hydroxylysine
  3x4Hyp-GalHyl-COL4A3(29-1670): with 3 x (2S,4R)-4-hydroxyproline, O5-galactosyl-L-hydroxylysine
  3x4Hyp-GalHyl-COL9A3: with 3 x (2S,4R)-4-hydroxyproline, O5-galactosyl-L-hydroxylysine
  3x4Hyp-GalHyl-COL5A3: with 3 x (2S,4R)-4-hydroxyproline, O5-galactosyl-L-hydroxylysine
  3x4Hyp-GalHyl-COL6A3(26-3177): with 3 x (2S,4R)-4-hydroxyproline, O5-galactosyl-L-hydroxylysine
  3x4Hyp-GalHyl-COL4A4: with 3 x (2S,4R)-4-hydroxyproline, O5-galactosyl-L-hydroxylysine
  3x4Hyp-GalHyl-COL4A5: with 3 x (2S,4R)-4-hydroxyproline, O5-galactosyl-L-hydroxylysine
  4Hyp-GalHyl-COL6A5: with (2S,4R)-4-hydroxyproline, O5-galactosyl-L-hydroxylysine
  3x4Hyp-GalHyl-COL4A6: with 3 x (2S,4R)-4-hydroxyproline, O5-galactosyl-L-hydroxylysine
  4Hyp-GalHyl-COL6A6: with (2S,4R)-4-hydroxyproline, O5-galactosyl-L-hydroxylysine
  3x4Hyp-GalHyl-COL9A1: with 3 x (2S,4R)-4-hydroxyproline, O5-galactosyl-L-hydroxylysine
  3x4Hyp-GalHyl-COL8A1(28-744): with 3 x (2S,4R)-4-hydroxyproline, O5-galactosyl-L-hydroxylysine
  3x4Hyp-GalHyl-COL10A1: with 3 x (2S,4R)-4-hydroxyproline, O5-galactosyl-L-hydroxylysine
  3x4Hyp-GalHyl-COL11A1(36-1806): with 3 x (2S,4R)-4-hydroxyproline, O5-galactosyl-L-hydroxylysine
  3x4Hyp-GalHyl-COL12A1: with 3 x (2S,4R)-4-hydroxyproline, O5-galactosyl-L-hydroxylysine
  3x4Hyp-GalHyl-COL13A1: with 3 x (2S,4R)-4-hydroxyproline, O5-galactosyl-L-hydroxylysine
  3x4Hyp-GalHyl-COL14A1: with 3 x (2S,4R)-4-hydroxyproline, O5-galactosyl-L-hydroxylysine
  3x4Hyp-GalHyl-COL19A1: with 3 x (2S,4R)-4-hydroxyproline, O5-galactosyl-L-hydroxylysine
  3x4Hyp-GalHyl-COL15A1(28-1388): with 3 x (2S,4R)-4-hydroxyproline, O5-galactosyl-L-hydroxylysine
  3x4Hyp-GalHyl-COL16A1: with 3 x (2S,4R)-4-hydroxyproline, O5-galactosyl-L-hydroxylysine
  3x4Hyp-GalHyl-COL17A1(1-1497): with 3 x (2S,4R)-4-hydroxyproline, O5-galactosyl-L-hydroxylysine
  3x4Hyp-GalHyl-COL18A1(24-1754): with 3 x (2S,4R)-4-hydroxyproline, O5-galactosyl-L-hydroxylysine
  3x4Hyp-GalHyl-COL20A1: with 3 x (2S,4R)-4-hydroxyproline, O5-galactosyl-L-hydroxylysine
  3x4Hyp-GalHyl-COL21A1: with 3 x (2S,4R)-4-hydroxyproline, O5-galactosyl-L-hydroxylysine
  3x4Hyp-GalHyl-COL22A1: with 3 x (2S,4R)-4-hydroxyproline, O5-galactosyl-L-hydroxylysine
  3x4Hyp-GalHyl-COL23A1: with 3 x (2S,4R)-4-hydroxyproline, O5-galactosyl-L-hydroxylysine
  3x4Hyp-GalHyl-COL24A1: with 3 x (2S,4R)-4-hydroxyproline, O5-galactosyl-L-hydroxylysine
  3x4Hyp-GalHyl-COL25A1(1-654): with 3 x (2S,4R)-4-hydroxyproline, O5-galactosyl-L-hydroxylysine
  3x4Hyp-GalHyl-COL26A1: with 3 x (2S,4R)-4-hydroxyproline, O5-galactosyl-L-hydroxylysine
  3x4Hyp-GalHyl-COL27A1(42-1860): with 3 x (2S,4R)-4-hydroxyproline, O5-galactosyl-L-hydroxylysine
  3x4Hyp-GalHyl-COL28A1: with 3 x (2S,4R)-4-hydroxyproline, O5-galactosyl-L-hydroxylysine
  3x4Hyp-GalHyl-COL4A1(28-1669): with 3 x (2S,4R)-4-hydroxyproline, O5-galactosyl-L-hydroxylysine
  3,4-Hyp 5-Gal-Hyl collagen propeptides = any of 3x4Hyp-3Hyp-GalHyl-COL1A1(23-1464), 3x4Hyp-3Hyp-GalHyl-COL2A1(26-1487), 3x4Hyp-3Hyp-GalHyl-COL3A1(24-1466), 3x4Hyp-3Hyp-GalHyl-COL5A1(38-1838), 3x4Hyp-3Hyp-GalHyl-COL6A1, 3x4Hyp-3Hyp-GalHyl-COL7A1, 3x4Hyp-3Hyp-GalHyl-COL8A1(28-744), 3x4Hyp-3Hyp-GalHyl-COL9A1, 3x4Hyp-3Hyp-GalHyl-COL10A1, 3x4Hyp-3Hyp-GalHyl-COL11A1(36-1806), 3x4Hyp-3Hyp-GalHyl-COL12A1, 3x4Hyp-3Hyp-GalHyl-COL13A1, 3x4Hyp-3Hyp-GalHyl-COL14A1, 3x4Hyp-3Hyp-GalHyl-COL15A1(28-1388), 3x4Hyp-3Hyp-GalHyl-COL16A1, 3x4Hyp-3Hyp-GalHyl-COL17A1(1-1497), 3x4Hyp-3Hyp-GalHyl-COL18A1(24-1754), 3x4Hyp-3Hyp-GalHyl-COL19A1, 3x4Hyp-3Hyp-GalHyl-COL20A1, 3x4Hyp-3Hyp-GalHyl-COL21A1, 3x4Hyp-3Hyp-GalHyl-COL22A1, 3x4Hyp-3Hyp-GalHyl-COL23A1, 3x4Hyp-3Hyp-GalHyl-COL24A1, 3x4Hyp-3Hyp-GalHyl-COL25A1(1-654), 3x4Hyp-3Hyp-GalHyl-COL26A1, 3x4Hyp-3Hyp-GalHyl-COL27A1(42-1860), 3x4Hyp-3Hyp-GalHyl-COL28A1, 3x4Hyp-3Hyp-GalHyl-COL1A2(23-1366), 3x4Hyp-3Hyp-GalHyl-COL4A2(26-1712), 3x4Hyp-3Hyp-GalHyl-COL5A2(27-1499), 3x4Hyp-3Hyp-GalHyl-COL6A2(257-1019), 3x4Hyp-3Hyp-GalHyl-COL8A2, 3x4Hyp-3Hyp-GalHyl-COL9A2, 3x4Hyp-3Hyp-GalHyl-COL11A2, 3x4Hyp-3Hyp-GalHyl-COL4A3(29-1670), 3x4Hyp-3Hyp-GalHyl-COL5A3, 3x4Hyp-3Hyp-GalHyl-COL6A3(26-3177
), 3x4Hyp-3Hyp-GalHyl-COL9A3, 3x4Hyp-3Hyp-GalHyl-COL4A4, 3x4Hyp-3Hyp-GalHyl-COL4A5, 3Hyp-4Hyp-GalHyl-COL6A5, 3x4Hyp-3Hyp-GalHyl-COL4A6, 3Hyp-4Hyp-GalHyl-COL6A6, 3x4Hyp-3Hyp-GalHyl-COL4A1(28-1669)
  3x4Hyp-3Hyp-GalHyl-COL1A1(23-1464): with 3 x (2S,4R)-4-hydroxyproline, (2S,3S)-3-hydroxyproline, O5-galactosyl-L-hydroxylysine
  3x4Hyp-3Hyp-GalHyl-COL2A1(26-1487): with 3 x (2S,4R)-4-hydroxyproline, (2S,3S)-3-hydroxyproline, O5-galactosyl-L-hydroxylysine
  3x4Hyp-3Hyp-GalHyl-COL3A1(24-1466): with 3 x (2S,4R)-4-hydroxyproline, (2S,3S)-3-hydroxyproline, O5-galactosyl-L-hydroxylysine
  3x4Hyp-3Hyp-GalHyl-COL5A1(38-1838): with 3 x (2S,4R)-4-hydroxyproline, (2S,3S)-3-hydroxyproline, O5-galactosyl-L-hydroxylysine
  3x4Hyp-3Hyp-GalHyl-COL6A1: with 3 x (2S,4R)-4-hydroxyproline, (2S,3S)-3-hydroxyproline, O5-galactosyl-L-hydroxylysine
  3x4Hyp-3Hyp-GalHyl-COL7A1: with 3 x (2S,4R)-4-hydroxyproline, (2S,3S)-3-hydroxyproline, O5-galactosyl-L-hydroxylysine
  3x4Hyp-3Hyp-GalHyl-COL8A1(28-744): with 3 x (2S,4R)-4-hydroxyproline, (2S,3S)-3-hydroxyproline, O5-galactosyl-L-hydroxylysine
  3x4Hyp-3Hyp-GalHyl-COL9A1: with 3 x (2S,4R)-4-hydroxyproline, (2S,3S)-3-hydroxyproline, O5-galactosyl-L-hydroxylysine
  3x4Hyp-3Hyp-GalHyl-COL10A1: with 3 x (2S,4R)-4-hydroxyproline, (2S,3S)-3-hydroxyproline, O5-galactosyl-L-hydroxylysine
  3x4Hyp-3Hyp-GalHyl-COL11A1(36-1806): with 3 x (2S,4R)-4-hydroxyproline, (2S,3S)-3-hydroxyproline, O5-galactosyl-L-hydroxylysine
  3x4Hyp-3Hyp-GalHyl-COL12A1: with 3 x (2S,4R)-4-hydroxyproline, (2S,3S)-3-hydroxyproline, O5-galactosyl-L-hydroxylysine
  3x4Hyp-3Hyp-GalHyl-COL13A1: with 3 x (2S,4R)-4-hydroxyproline, (2S,3S)-3-hydroxyproline, O5-galactosyl-L-hydroxylysine
  3x4Hyp-3Hyp-GalHyl-COL14A1: with 3 x (2S,4R)-4-hydroxyproline, (2S,3S)-3-hydroxyproline, O5-galactosyl-L-hydroxylysine
  3x4Hyp-3Hyp-GalHyl-COL15A1(28-1388): with 3 x (2S,4R)-4-hydroxyproline, (2S,3S)-3-hydroxyproline, O5-galactosyl-L-hydroxylysine
  3x4Hyp-3Hyp-GalHyl-COL16A1: with 3 x (2S,4R)-4-hydroxyproline, (2S,3S)-3-hydroxyproline, O5-galactosyl-L-hydroxylysine
  3x4Hyp-3Hyp-GalHyl-COL17A1(1-1497): with 3 x (2S,4R)-4-hydroxyproline, (2S,3S)-3-hydroxyproline, O5-galactosyl-L-hydroxylysine
  3x4Hyp-3Hyp-GalHyl-COL18A1(24-1754): with 3 x (2S,4R)-4-hydroxyproline, (2S,3S)-3-hydroxyproline, O5-galactosyl-L-hydroxylysine
  3x4Hyp-3Hyp-GalHyl-COL19A1: with 3 x (2S,4R)-4-hydroxyproline, (2S,3S)-3-hydroxyproline, O5-galactosyl-L-hydroxylysine
  3x4Hyp-3Hyp-GalHyl-COL20A1: with 3 x (2S,4R)-4-hydroxyproline, (2S,3S)-3-hydroxyproline, O5-galactosyl-L-hydroxylysine
  3x4Hyp-3Hyp-GalHyl-COL21A1: with 3 x (2S,4R)-4-hydroxyproline, (2S,3S)-3-hydroxyproline, O5-galactosyl-L-hydroxylysine
  3x4Hyp-3Hyp-GalHyl-COL22A1: with 3 x (2S,4R)-4-hydroxyproline, (2S,3S)-3-hydroxyproline, O5-galactosyl-L-hydroxylysine
  3x4Hyp-3Hyp-GalHyl-COL23A1: with 3 x (2S,4R)-4-hydroxyproline, (2S,3S)-3-hydroxyproline, O5-galactosyl-L-hydroxylysine
  3x4Hyp-3Hyp-GalHyl-COL24A1: with 3 x (2S,4R)-4-hydroxyproline, (2S,3S)-3-hydroxyproline, O5-galactosyl-L-hydroxylysine
  3x4Hyp-3Hyp-GalHyl-COL25A1(1-654): with 3 x (2S,4R)-4-hydroxyproline, (2S,3S)-3-hydroxyproline, O5-galactosyl-L-hydroxylysine
  3x4Hyp-3Hyp-GalHyl-COL26A1: with 3 x (2S,4R)-4-hydroxyproline, (2S,3S)-3-hydroxyproline, O5-galactosyl-L-hydroxylysine
  3x4Hyp-3Hyp-GalHyl-COL27A1(42-1860): with 3 x (2S,4R)-4-hydroxyproline, (2S,3S)-3-hydroxyproline, O5-galactosyl-L-hydroxylysine
  3x4Hyp-3Hyp-GalHyl-COL28A1: with 3 x (2S,4R)-4-hydroxyproline, (2S,3S)-3-hydroxyproline, O5-galactosyl-L-hydroxylysine
  3x4Hyp-3Hyp-GalHyl-COL1A2(23-1366): with 3 x (2S,4R)-4-hydroxyproline, (2S,3S)-3-hydroxyproline, O5-galactosyl-L-hydroxylysine
  3x4Hyp-3Hyp-GalHyl-COL4A2(26-1712): with 3 x (2S,4R)-4-hydroxyproline, (2S,3S)-3-hydroxyproline, O5-galactosyl-L-hydroxylysine
  3x4Hyp-3Hyp-GalHyl-COL5A2(27-1499): with 3 x (2S,4R)-4-hydroxyproline, (2S,3S)-3-hydroxyproline, O5-galactosyl-L-hydroxylysine
  3x4Hyp-3Hyp-GalHyl-COL6A2(257-1019): with 3 x (2S,4R)-4-hydroxyproline, (2S,3S)-3-hydroxyproline, O5-galactosyl-L-hydroxylysine
  3x4Hyp-3Hyp-GalHyl-COL8A2: with 3 x (2S,4R)-4-hydroxyproline, (2S,3S)-3-hydroxyproline, O5-galactosyl-L-hydroxylysine
  3x4Hyp-3Hyp-GalHyl-COL9A2: with 3 x (2S,4R)-4-hydroxyproline, (2S,3S)-3-hydroxyproline, O5-galactosyl-L-hydroxylysine
  3x4Hyp-3Hyp-GalHyl-COL11A2: with 3 x (2S,4R)-4-hydroxyproline, (2S,3S)-3-hydroxyproline, O5-galactosyl-L-hydroxylysine
  3x4Hyp-3Hyp-GalHyl-COL4A3(29-1670): with 3 x (2S,4R)-4-hydroxyproline, (2S,3S)-3-hydroxyproline, O5-galactosyl-L-hydroxylysine
  3x4Hyp-3Hyp-GalHyl-COL5A3: with 3 x (2S,4R)-4-hydroxyproline, (2S,3S)-3-hydroxyproline, O5-galactosyl-L-hydroxylysine
  3x4Hyp-3Hyp-GalHyl-COL6A3(26-3177
): with 3 x (2S,4R)-4-hydroxyproline, (2S,3S)-3-hydroxyproline, O5-galactosyl-L-hydroxylysine
  3x4Hyp-3Hyp-GalHyl-COL9A3: with (2S,3S)-3-hydroxyproline, 3 x (2S,4R)-4-hydroxyproline, O5-galactosyl-L-hydroxylysine
  3x4Hyp-3Hyp-GalHyl-COL4A4: with 3 x (2S,4R)-4-hydroxyproline, (2S,3S)-3-hydroxyproline, O5-galactosyl-L-hydroxylysine
  3x4Hyp-3Hyp-GalHyl-COL4A5: with 3 x (2S,4R)-4-hydroxyproline, (2S,3S)-3-hydroxyproline, O5-galactosyl-L-hydroxylysine
  3Hyp-4Hyp-GalHyl-COL6A5: with (2S,4R)-4-hydroxyproline, (2S,3S)-3-hydroxyproline, O5-galactosyl-L-hydroxylysine
  3x4Hyp-3Hyp-GalHyl-COL4A6: with 3 x (2S,4R)-4-hydroxyproline, (2S,3S)-3-hydroxyproline, O5-galactosyl-L-hydroxylysine
  3Hyp-4Hyp-GalHyl-COL6A6: with (2S,4R)-4-hydroxyproline, (2S,3S)-3-hydroxyproline, O5-galactosyl-L-hydroxylysine
  3x4Hyp-3Hyp-GalHyl-COL4A1(28-1669): with 3 x (2S,4R)-4-hydroxyproline, (2S,3S)-3-hydroxyproline, O5-galactosyl-L-hydroxylysine
  UDP-Glc = UDP-alpha-D-glucose(2-)
  PLOD3:Fe2+ dimer:Glucosyl-galactosyl-hydroxylysyl collagen propeptides = complex of PLOD3:Fe2+ dimer, Glucosyl-galactosyl-hydroxylysyl collagen propeptides
  Glucosyl-galactosyl-hydroxylysyl collagen propeptides = any of Glu-Gal-Hyl-collagen propeptides, 4-Hyp Glu-Gal-Hyl collagen propeptides, 3,4-Hyp Glu-Gal-Hyl-collagen propeptides
  Glu-Gal-Hyl-collagen propeptides = any of GlcGalHyl-COL1A1(23-1464), GlcGalHyl-COL2A1(26-1487), GlcGalHyl-COL5A1(38-1838), GlcGalHyl-COL6A1, GlcGalHyl-COL9A2, GlcGalHyl-COL5A2(27-1499), GlcGalHyl-COL6A2, GlcGalHyl-COL8A2, GlcGalHyl-COL11A2, GlcGalHyl-COL9A3, GlcGalHyl-COL5A3, GlcGalHyl-COL6A3(26-3177), GlcGalHyl-COL4A5, GlcGalHyl-COL6A5, GlcGalHyl-COL4A6, GlcGalHyl-COL3A1(24-1466), GlcGalHyl-COL9A1, GlcGalHyl-COL7A1, GlcGalHyl-COL8A1(28-744), GlcGalHyl-COL10A1, GlcGalHyl-COL11A1(36-1806), GlcGalHyl-COL12A1, GlcGalHyl-COL13A1, GlcGalHyl-COL14A1, GlcGalHyl-COL19A1, GlcGalHyl-COL15A1(28-1388), GlcGalHyl-COL16A1, GlcGalHyl-COL17A1(1-1497), GlcGalHyl-COL18A1(24-1754), GlcGalHyl-COL20A1, GlcGalHyl-COL21A1, GlcGalHyl-COL22A1, GlcGalHyl-COL23A1, GlcGalHyl-COL24A1, GlcGalHyl-COL25A1(1-654), GlcGalHyl-COL26A1, GlcGalHyl-COL27A1(42-1860), GlcGalHyl-COL28A1, GlcGalHyl-COL1A2(23-1366), GlcGalHyl-COL4A2(26-1712), GlcGalHyl-COL4A3, GlcGalHyl-COL4A4, GlcGalHyl-COL6A6, GlcGalHyl-COL4A1(24-1669)
  GlcGalHyl-COL1A1(23-1464): with O5-glucosylgalactosyl-L-hydroxylysine
  GlcGalHyl-COL2A1(26-1487): with O5-glucosylgalactosyl-L-hydroxylysine
  GlcGalHyl-COL5A1(38-1838): with O5-glucosylgalactosyl-L-hydroxylysine
  GlcGalHyl-COL6A1: with O5-glucosylgalactosyl-L-hydroxylysine
  GlcGalHyl-COL9A2: with O5-glucosylgalactosyl-L-hydroxylysine
  GlcGalHyl-COL5A2(27-1499): with O5-glucosylgalactosyl-L-hydroxylysine
  GlcGalHyl-COL6A2: with O5-glucosylgalactosyl-L-hydroxylysine
  GlcGalHyl-COL8A2: with O5-glucosylgalactosyl-L-hydroxylysine
  GlcGalHyl-COL11A2: with O5-glucosylgalactosyl-L-hydroxylysine
  GlcGalHyl-COL9A3: with O5-glucosylgalactosyl-L-hydroxylysine
  GlcGalHyl-COL5A3: with O5-glucosylgalactosyl-L-hydroxylysine
  GlcGalHyl-COL6A3(26-3177): with O5-glucosylgalactosyl-L-hydroxylysine
  GlcGalHyl-COL4A5: with O5-glucosylgalactosyl-L-hydroxylysine
  GlcGalHyl-COL6A5: with O5-glucosylgalactosyl-L-hydroxylysine
  GlcGalHyl-COL4A6: with O5-glucosylgalactosyl-L-hydroxylysine
  GlcGalHyl-COL3A1(24-1466): with O5-glucosylgalactosyl-L-hydroxylysine
  GlcGalHyl-COL9A1: with O5-glucosylgalactosyl-L-hydroxylysine
  GlcGalHyl-COL7A1: with O5-glucosylgalactosyl-L-hydroxylysine
  GlcGalHyl-COL8A1(28-744): with O5-glucosylgalactosyl-L-hydroxylysine
  GlcGalHyl-COL10A1: with O5-glucosylgalactosyl-L-hydroxylysine
  GlcGalHyl-COL11A1(36-1806): with O5-glucosylgalactosyl-L-hydroxylysine
  GlcGalHyl-COL12A1: with O5-glucosylgalactosyl-L-hydroxylysine
  GlcGalHyl-COL13A1: with O5-glucosylgalactosyl-L-hydroxylysine
  GlcGalHyl-COL14A1: with O5-glucosylgalactosyl-L-hydroxylysine
  GlcGalHyl-COL19A1: with O5-glucosylgalactosyl-L-hydroxylysine
  GlcGalHyl-COL15A1(28-1388): with O5-glucosylgalactosyl-L-hydroxylysine
  GlcGalHyl-COL16A1: with O5-glucosylgalactosyl-L-hydroxylysine
  GlcGalHyl-COL17A1(1-1497): with O5-glucosylgalactosyl-L-hydroxylysine
  GlcGalHyl-COL18A1(24-1754): with O5-glucosylgalactosyl-L-hydroxylysine
  GlcGalHyl-COL20A1: with O5-glucosylgalactosyl-L-hydroxylysine
  GlcGalHyl-COL21A1: with O5-glucosylgalactosyl-L-hydroxylysine
  GlcGalHyl-COL22A1: with O5-glucosylgalactosyl-L-hydroxylysine
  GlcGalHyl-COL23A1: with O5-glucosylgalactosyl-L-hydroxylysine
  GlcGalHyl-COL24A1: with O5-glucosylgalactosyl-L-hydroxylysine
  GlcGalHyl-COL25A1(1-654): with O5-glucosylgalactosyl-L-hydroxylysine
  GlcGalHyl-COL26A1: with O5-glucosylgalactosyl-L-hydroxylysine
  GlcGalHyl-COL27A1(42-1860): with O5-glucosylgalactosyl-L-hydroxylysine
  GlcGalHyl-COL28A1: with O5-glucosylgalactosyl-L-hydroxylysine
  GlcGalHyl-COL1A2(23-1366): with O5-glucosylgalactosyl-L-hydroxylysine
  GlcGalHyl-COL4A2(26-1712): with O5-glucosylgalactosyl-L-hydroxylysine
  GlcGalHyl-COL4A3: with O5-glucosylgalactosyl-L-hydroxylysine
  GlcGalHyl-COL4A4: with O5-glucosylgalactosyl-L-hydroxylysine
  GlcGalHyl-COL6A6: with O5-glucosylgalactosyl-L-hydroxylysine
  GlcGalHyl-COL4A1(24-1669): with O5-glucosylgalactosyl-L-hydroxylysine
  4-Hyp Glu-Gal-Hyl collagen propeptides = any of 3x4Hyp-GlcGalHyl-COL1A1(23-1464), 3x4Hyp-GlcGalHyl-COL2A1(26-1487), 3x4Hyp-GlcGalHyl-COL3A1(24-1466), 3x4Hyp-GlcGalHyl-COL5A1(38-1838), 3x4Hyp-GlcGalHyl-COL6A1, 3x4Hyp-GlcGalHyl-COL7A1, 3x4Hyp-GlcGalHyl-COL1A2(23-1366), 3x4Hyp-GlcGalHyl-COL4A2(26-1712), 3x4Hyp-GlcGalHyl-COL9A2, 3x4Hyp-GlcGalHyl-COL5A2(27-1499), 3x4Hyp-GlcGalHyl-COL6A2, 3x4Hyp-GlcGalHyl-COL8A2, 3x4Hyp-GlcGalHyl-COL11A2, 3x4Hyp-GlcGalHyl-COL4A3(29-1670), 3x4Hyp-GlcGalHyl-COL9A3, 3x4Hyp-GlcGalHyl-COL5A3, 3x4Hyp-GlcGalHyl-COL6A3(26-3177), 3x4Hyp-GlcGalHyl-COL4A4, 3x4Hyp-GlcGalHyl-COL4A5, 4Hyp-GlcGalHyl-COL6A5, 3x4Hyp-GlcGalHyl-COL4A6, 4Hyp-GlcGalHyl-COL6A6, 3x4Hyp-GlcGalHyl-COL9A1, 3x4Hyp-GlcGalHyl-COL8A1(28-744), 3x4Hyp-GlcGalHyl-COL10A1, 3x4Hyp-GlcGalHyl-COL11A1(36-1806), 3x4Hyp-GlcGalHyl-COL12A1, 3x4Hyp-GlcGalHyl-COL13A1, 3x4Hyp-GlcGalHyl-COL14A1, 3x4Hyp-GlcGalHyl-COL19A1, 3x4Hyp-GlcGalHyl-COL15A1(28-1388), 3x4Hyp-GlcGalHyl-COL16A1, 3x4Hyp-GlcGalHyl-COL17A1(1-1497), 3x4Hyp-GlcGalHyl-COL18A1(24-1754), 3x4Hyp-GlcGalHyl-COL20A1, 3x4Hyp-GlcGalHyl-COL21A1, 3x4Hyp-GlcGalHyl-COL22A1, 3x4Hyp-GlcGalHyl-COL23A1, 3x4Hyp-GlcGalHyl-COL24A1, 3x4Hyp-GlcGalHyl-COL25A1(1-654), 3x4Hyp-GlcGalHyl-COL26A1, 3x4Hyp-GlcGalHyl-COL27A1(42-1860), 3x4Hyp-GlcGalHyl-COL28A1, 3x4Hyp-GlcGalHyl-COL4A1(28-1669)
  3x4Hyp-GlcGalHyl-COL1A1(23-1464): with 3 x (2S,4R)-4-hydroxyproline, O5-glucosylgalactosyl-L-hydroxylysine
  3x4Hyp-GlcGalHyl-COL2A1(26-1487): with 3 x (2S,4R)-4-hydroxyproline, O5-glucosylgalactosyl-L-hydroxylysine
  3x4Hyp-GlcGalHyl-COL3A1(24-1466): with 3 x (2S,4R)-4-hydroxyproline, O5-glucosylgalactosyl-L-hydroxylysine
  3x4Hyp-GlcGalHyl-COL5A1(38-1838): with 3 x (2S,4R)-4-hydroxyproline, O5-glucosylgalactosyl-L-hydroxylysine
  3x4Hyp-GlcGalHyl-COL6A1: with 3 x (2S,4R)-4-hydroxyproline, O5-glucosylgalactosyl-L-hydroxylysine
  3x4Hyp-GlcGalHyl-COL7A1: with 3 x (2S,4R)-4-hydroxyproline, O5-glucosylgalactosyl-L-hydroxylysine
  3x4Hyp-GlcGalHyl-COL1A2(23-1366): with 3 x (2S,4R)-4-hydroxyproline, O5-glucosylgalactosyl-L-hydroxylysine
  3x4Hyp-GlcGalHyl-COL4A2(26-1712): with 3 x (2S,4R)-4-hydroxyproline, O5-glucosylgalactosyl-L-hydroxylysine
  3x4Hyp-GlcGalHyl-COL9A2: with 3 x (2S,4R)-4-hydroxyproline, O5-glucosylgalactosyl-L-hydroxylysine
  3x4Hyp-GlcGalHyl-COL5A2(27-1499): with 3 x (2S,4R)-4-hydroxyproline, O5-glucosylgalactosyl-L-hydroxylysine
  3x4Hyp-GlcGalHyl-COL6A2: with 3 x (2S,4R)-4-hydroxyproline, O5-glucosylgalactosyl-L-hydroxylysine
  3x4Hyp-GlcGalHyl-COL8A2: with 3 x (2S,4R)-4-hydroxyproline, O5-glucosylgalactosyl-L-hydroxylysine
  3x4Hyp-GlcGalHyl-COL11A2: with 3 x (2S,4R)-4-hydroxyproline, O5-glucosylgalactosyl-L-hydroxylysine
  3x4Hyp-GlcGalHyl-COL4A3(29-1670): with 3 x (2S,4R)-4-hydroxyproline, O5-glucosylgalactosyl-L-hydroxylysine
  3x4Hyp-GlcGalHyl-COL9A3: with 3 x (2S,4R)-4-hydroxyproline, O5-glucosylgalactosyl-L-hydroxylysine
  3x4Hyp-GlcGalHyl-COL5A3: with 3 x (2S,4R)-4-hydroxyproline, O5-glucosylgalactosyl-L-hydroxylysine
  3x4Hyp-GlcGalHyl-COL6A3(26-3177): with 3 x (2S,4R)-4-hydroxyproline, O5-glucosylgalactosyl-L-hydroxylysine
  3x4Hyp-GlcGalHyl-COL4A4: with 3 x (2S,4R)-4-hydroxyproline, O5-glucosylgalactosyl-L-hydroxylysine
  3x4Hyp-GlcGalHyl-COL4A5: with 3 x (2S,4R)-4-hydroxyproline, O5-glucosylgalactosyl-L-hydroxylysine
  4Hyp-GlcGalHyl-COL6A5: with (2S,4R)-4-hydroxyproline, O5-glucosylgalactosyl-L-hydroxylysine
  3x4Hyp-GlcGalHyl-COL4A6: with 3 x (2S,4R)-4-hydroxyproline, O5-glucosylgalactosyl-L-hydroxylysine
  4Hyp-GlcGalHyl-COL6A6: with (2S,4R)-4-hydroxyproline, O5-glucosylgalactosyl-L-hydroxylysine
  3x4Hyp-GlcGalHyl-COL9A1: with 3 x (2S,4R)-4-hydroxyproline, O5-glucosylgalactosyl-L-hydroxylysine
  3x4Hyp-GlcGalHyl-COL8A1(28-744): with 3 x (2S,4R)-4-hydroxyproline, O5-glucosylgalactosyl-L-hydroxylysine
  3x4Hyp-GlcGalHyl-COL10A1: with 3 x (2S,4R)-4-hydroxyproline, O5-glucosylgalactosyl-L-hydroxylysine
  3x4Hyp-GlcGalHyl-COL11A1(36-1806): with 3 x (2S,4R)-4-hydroxyproline, O5-glucosylgalactosyl-L-hydroxylysine
  3x4Hyp-GlcGalHyl-COL12A1: with 3 x (2S,4R)-4-hydroxyproline, O5-glucosylgalactosyl-L-hydroxylysine
  3x4Hyp-GlcGalHyl-COL13A1: with 3 x (2S,4R)-4-hydroxyproline, O5-glucosylgalactosyl-L-hydroxylysine
  3x4Hyp-GlcGalHyl-COL14A1: with 3 x (2S,4R)-4-hydroxyproline, O5-glucosylgalactosyl-L-hydroxylysine
  3x4Hyp-GlcGalHyl-COL19A1: with 3 x (2S,4R)-4-hydroxyproline, O5-glucosylgalactosyl-L-hydroxylysine
  3x4Hyp-GlcGalHyl-COL15A1(28-1388): with 3 x (2S,4R)-4-hydroxyproline, O5-glucosylgalactosyl-L-hydroxylysine
  3x4Hyp-GlcGalHyl-COL16A1: with 3 x (2S,4R)-4-hydroxyproline, O5-glucosylgalactosyl-L-hydroxylysine
  3x4Hyp-GlcGalHyl-COL17A1(1-1497): with 3 x (2S,4R)-4-hydroxyproline, O5-glucosylgalactosyl-L-hydroxylysine
  3x4Hyp-GlcGalHyl-COL18A1(24-1754): with 3 x (2S,4R)-4-hydroxyproline, O5-glucosylgalactosyl-L-hydroxylysine
  3x4Hyp-GlcGalHyl-COL20A1: with 3 x (2S,4R)-4-hydroxyproline, O5-glucosylgalactosyl-L-hydroxylysine
  3x4Hyp-GlcGalHyl-COL21A1: with 3 x (2S,4R)-4-hydroxyproline, O5-glucosylgalactosyl-L-hydroxylysine
  3x4Hyp-GlcGalHyl-COL22A1: with 3 x (2S,4R)-4-hydroxyproline, O5-glucosylgalactosyl-L-hydroxylysine
  3x4Hyp-GlcGalHyl-COL23A1: with 3 x (2S,4R)-4-hydroxyproline, O5-glucosylgalactosyl-L-hydroxylysine
  3x4Hyp-GlcGalHyl-COL24A1: with 3 x (2S,4R)-4-hydroxyproline, O5-glucosylgalactosyl-L-hydroxylysine
  3x4Hyp-GlcGalHyl-COL25A1(1-654): with 3 x (2S,4R)-4-hydroxyproline, O5-glucosylgalactosyl-L-hydroxylysine
  3x4Hyp-GlcGalHyl-COL26A1: with 3 x (2S,4R)-4-hydroxyproline, O5-glucosylgalactosyl-L-hydroxylysine
  3x4Hyp-GlcGalHyl-COL27A1(42-1860): with 3 x (2S,4R)-4-hydroxyproline, O5-glucosylgalactosyl-L-hydroxylysine
  3x4Hyp-GlcGalHyl-COL28A1: with 3 x (2S,4R)-4-hydroxyproline, O5-glucosylgalactosyl-L-hydroxylysine
  3x4Hyp-GlcGalHyl-COL4A1(28-1669): with 3 x (2S,4R)-4-hydroxyproline, O5-glucosylgalactosyl-L-hydroxylysine
  3,4-Hyp Glu-Gal-Hyl-collagen propeptides = any of 3x4Hyp-3Hyp-GlcGalHyl-COL1A1(23-1464), 3x4Hyp-3Hyp-GlcGalHyl-COL2A1(26-1487), 3x4Hyp-3Hyp-GlcGalHyl-COL3A1(24-1466), 3x4Hyp-3Hyp-GlcGalHyl-COL5A1(38-1838), 3x4Hyp-3Hyp-GlcGalHyl-COL6A1, 3x4Hyp-3Hyp-GlcGalHyl-COL7A1, 3x4Hyp-3Hyp-GlcGalHyl-COL8A1(28-744), 3x4Hyp-3Hyp-GlcGalHyl-COL9A1, 3x4Hyp-3Hyp-GlcGalHyl-COL10A1, 3x4Hyp-3Hyp-GlcGalHyl-COL11A1(36-1806), 3x4Hyp-3Hyp-GlcGalHyl-COL12A1, 3x4Hyp-3Hyp-GlcGalHyl-COL13A1, 3x4Hyp-3Hyp-GlcGalHyl-COL14A1, 3x4Hyp-3Hyp-GlcGalHyl-COL15A1(28-1388), 3x4Hyp-3Hyp-GlcGalHyl-COL16A1, 3x4Hyp-3Hyp-GlcGalHyl-COL17A1(1-1497), 3x4Hyp-3Hyp-GlcGalHyl-COL18A1(24-1754), 3x4Hyp-3Hyp-GlcGalHyl-COL19A1, 3x4Hyp-3Hyp-GlcGalHyl-COL20A1, 3x4Hyp-3Hyp-GlcGalHyl-COL21A1, 3x4Hyp-3Hyp-GlcGalHyl-COL22A1, 3x4Hyp-3Hyp-GlcGalHyl-COL23A1, 3x4Hyp-3Hyp-GlcGalHyl-COL24A1, 3x4Hyp-3Hyp-GlcGalHyl-COL25A1(1-654), 3x4Hyp-3Hyp-GlcGalHyl-COL26A1, 3x4Hyp-3Hyp-GlcGalHyl-COL27A1(42-1860), 3x4Hyp-3Hyp-GlcGalHyl-COL28A1, 3x4Hyp-3Hyp-GlcGalHyl-COL1A2(23-1366), 3x4Hyp-3Hyp-GlcGalHyl-COL4A2(26-1712), 3x4Hyp-3Hyp-GlcGalHyl-COL5A2(27-1499), 3x4Hyp-3Hyp-GlcGalHyl-COL6A2, 3x4Hyp-3Hyp-GlcGalHyl-COL8A2, 3x4Hyp-3Hyp-GlcGalHyl-COL9A2, 3x4Hyp-3Hyp-GlcGalHyl-COL11A2, 3x4Hyp-3Hyp-GlcGalHyl-COL4A3(29-1670), 3x4Hyp-3Hyp-GlcGalHyl-COL5A3, 3x4Hyp-3Hyp-GlcGalHyl-COL6A3(26-3177), 3x4Hyp-3Hyp-GlcGalHyl-COL9A3, 3x4Hyp-3Hyp-GlcGalHyl-COL4A4, 3x4Hyp-3Hyp-GlcGalHyl-COL4A5, 3Hyp-4Hyp-GlcGalHyl-COL6A5, 3x4Hyp-3Hyp-GlcGalHyl-COL4A6, 3Hyp-4Hyp-GlcGalHyl-COL6A6, 3x4Hyp-3Hyp-GlcGalHyl-COL4A1(28-1669)
  3x4Hyp-3Hyp-GlcGalHyl-COL1A1(23-1464): with 3 x (2S,4R)-4-hydroxyproline, (2S,3S)-3-hydroxyproline, O5-glucosylgalactosyl-L-hydroxylysine
  3x4Hyp-3Hyp-GlcGalHyl-COL2A1(26-1487): with 3 x (2S,4R)-4-hydroxyproline, (2S,3S)-3-hydroxyproline, O5-glucosylgalactosyl-L-hydroxylysine
  3x4Hyp-3Hyp-GlcGalHyl-COL3A1(24-1466): with 3 x (2S,4R)-4-hydroxyproline, (2S,3S)-3-hydroxyproline, O5-glucosylgalactosyl-L-hydroxylysine
  3x4Hyp-3Hyp-GlcGalHyl-COL5A1(38-1838): with 3 x (2S,4R)-4-hydroxyproline, (2S,3S)-3-hydroxyproline, O5-glucosylgalactosyl-L-hydroxylysine
  3x4Hyp-3Hyp-GlcGalHyl-COL6A1: with 3 x (2S,4R)-4-hydroxyproline, (2S,3S)-3-hydroxyproline, O5-glucosylgalactosyl-L-hydroxylysine
  3x4Hyp-3Hyp-GlcGalHyl-COL7A1: with 3 x (2S,4R)-4-hydroxyproline, (2S,3S)-3-hydroxyproline, O5-glucosylgalactosyl-L-hydroxylysine
  3x4Hyp-3Hyp-GlcGalHyl-COL8A1(28-744): with 3 x (2S,4R)-4-hydroxyproline, (2S,3S)-3-hydroxyproline, O5-glucosylgalactosyl-L-hydroxylysine
  3x4Hyp-3Hyp-GlcGalHyl-COL9A1: with 3 x (2S,4R)-4-hydroxyproline, (2S,3S)-3-hydroxyproline, O5-glucosylgalactosyl-L-hydroxylysine
  3x4Hyp-3Hyp-GlcGalHyl-COL10A1: with 3 x (2S,4R)-4-hydroxyproline, (2S,3S)-3-hydroxyproline, O5-glucosylgalactosyl-L-hydroxylysine
  3x4Hyp-3Hyp-GlcGalHyl-COL11A1(36-1806): with 3 x (2S,4R)-4-hydroxyproline, (2S,3S)-3-hydroxyproline, O5-glucosylgalactosyl-L-hydroxylysine
  3x4Hyp-3Hyp-GlcGalHyl-COL12A1: with 3 x (2S,4R)-4-hydroxyproline, (2S,3S)-3-hydroxyproline, O5-glucosylgalactosyl-L-hydroxylysine
  3x4Hyp-3Hyp-GlcGalHyl-COL13A1: with 3 x (2S,4R)-4-hydroxyproline, (2S,3S)-3-hydroxyproline, O5-glucosylgalactosyl-L-hydroxylysine
  3x4Hyp-3Hyp-GlcGalHyl-COL14A1: with 3 x (2S,4R)-4-hydroxyproline, (2S,3S)-3-hydroxyproline, O5-glucosylgalactosyl-L-hydroxylysine
  3x4Hyp-3Hyp-GlcGalHyl-COL15A1(28-1388): with 3 x (2S,4R)-4-hydroxyproline, (2S,3S)-3-hydroxyproline, O5-glucosylgalactosyl-L-hydroxylysine
  3x4Hyp-3Hyp-GlcGalHyl-COL16A1: with 3 x (2S,4R)-4-hydroxyproline, (2S,3S)-3-hydroxyproline, O5-glucosylgalactosyl-L-hydroxylysine
  3x4Hyp-3Hyp-GlcGalHyl-COL17A1(1-1497): with 3 x (2S,4R)-4-hydroxyproline, (2S,3S)-3-hydroxyproline, O5-glucosylgalactosyl-L-hydroxylysine
  3x4Hyp-3Hyp-GlcGalHyl-COL18A1(24-1754): with 3 x (2S,4R)-4-hydroxyproline, (2S,3S)-3-hydroxyproline, O5-glucosylgalactosyl-L-hydroxylysine
  3x4Hyp-3Hyp-GlcGalHyl-COL19A1: with 3 x (2S,4R)-4-hydroxyproline, (2S,3S)-3-hydroxyproline, O5-glucosylgalactosyl-L-hydroxylysine
  3x4Hyp-3Hyp-GlcGalHyl-COL20A1: with 3 x (2S,4R)-4-hydroxyproline, (2S,3S)-3-hydroxyproline, O5-glucosylgalactosyl-L-hydroxylysine
  3x4Hyp-3Hyp-GlcGalHyl-COL21A1: with 3 x (2S,4R)-4-hydroxyproline, (2S,3S)-3-hydroxyproline, O5-glucosylgalactosyl-L-hydroxylysine
  3x4Hyp-3Hyp-GlcGalHyl-COL22A1: with 3 x (2S,4R)-4-hydroxyproline, (2S,3S)-3-hydroxyproline, O5-glucosylgalactosyl-L-hydroxylysine
  3x4Hyp-3Hyp-GlcGalHyl-COL23A1: with 3 x (2S,4R)-4-hydroxyproline, (2S,3S)-3-hydroxyproline, O5-glucosylgalactosyl-L-hydroxylysine
  3x4Hyp-3Hyp-GlcGalHyl-COL24A1: with 3 x (2S,4R)-4-hydroxyproline, (2S,3S)-3-hydroxyproline, O5-glucosylgalactosyl-L-hydroxylysine
  3x4Hyp-3Hyp-GlcGalHyl-COL25A1(1-654): with 3 x (2S,4R)-4-hydroxyproline, (2S,3S)-3-hydroxyproline, O5-glucosylgalactosyl-L-hydroxylysine
  3x4Hyp-3Hyp-GlcGalHyl-COL26A1: with 3 x (2S,4R)-4-hydroxyproline, (2S,3S)-3-hydroxyproline, O5-glucosylgalactosyl-L-hydroxylysine
  3x4Hyp-3Hyp-GlcGalHyl-COL27A1(42-1860): with 3 x (2S,4R)-4-hydroxyproline, (2S,3S)-3-hydroxyproline, O5-glucosylgalactosyl-L-hydroxylysine
  3x4Hyp-3Hyp-GlcGalHyl-COL28A1: with 3 x (2S,4R)-4-hydroxyproline, (2S,3S)-3-hydroxyproline, O5-glucosylgalactosyl-L-hydroxylysine
  3x4Hyp-3Hyp-GlcGalHyl-COL1A2(23-1366): with 3 x (2S,4R)-4-hydroxyproline, (2S,3S)-3-hydroxyproline, O5-glucosylgalactosyl-L-hydroxylysine
  3x4Hyp-3Hyp-GlcGalHyl-COL4A2(26-1712): with 3 x (2S,4R)-4-hydroxyproline, (2S,3S)-3-hydroxyproline, O5-glucosylgalactosyl-L-hydroxylysine
  3x4Hyp-3Hyp-GlcGalHyl-COL5A2(27-1499): with 3 x (2S,4R)-4-hydroxyproline, (2S,3S)-3-hydroxyproline, O5-glucosylgalactosyl-L-hydroxylysine
  3x4Hyp-3Hyp-GlcGalHyl-COL6A2: with 3 x (2S,4R)-4-hydroxyproline, (2S,3S)-3-hydroxyproline, O5-glucosylgalactosyl-L-hydroxylysine
  3x4Hyp-3Hyp-GlcGalHyl-COL8A2: with 3 x (2S,4R)-4-hydroxyproline, (2S,3S)-3-hydroxyproline, O5-glucosylgalactosyl-L-hydroxylysine
  3x4Hyp-3Hyp-GlcGalHyl-COL9A2: with 3 x (2S,4R)-4-hydroxyproline, (2S,3S)-3-hydroxyproline, O5-glucosylgalactosyl-L-hydroxylysine
  3x4Hyp-3Hyp-GlcGalHyl-COL11A2: with 3 x (2S,4R)-4-hydroxyproline, (2S,3S)-3-hydroxyproline, O5-glucosylgalactosyl-L-hydroxylysine
  3x4Hyp-3Hyp-GlcGalHyl-COL4A3(29-1670): with 3 x (2S,4R)-4-hydroxyproline, (2S,3S)-3-hydroxyproline, O5-glucosylgalactosyl-L-hydroxylysine
  3x4Hyp-3Hyp-GlcGalHyl-COL5A3: with 3 x (2S,4R)-4-hydroxyproline, (2S,3S)-3-hydroxyproline, O5-glucosylgalactosyl-L-hydroxylysine
  3x4Hyp-3Hyp-GlcGalHyl-COL6A3(26-3177): with 3 x (2S,4R)-4-hydroxyproline, (2S,3S)-3-hydroxyproline, O5-glucosylgalactosyl-L-hydroxylysine
  3x4Hyp-3Hyp-GlcGalHyl-COL9A3: with (2S,3S)-3-hydroxyproline, 3 x (2S,4R)-4-hydroxyproline, O5-glucosylgalactosyl-L-hydroxylysine
  3x4Hyp-3Hyp-GlcGalHyl-COL4A4: with 3 x (2S,4R)-4-hydroxyproline, (2S,3S)-3-hydroxyproline, O5-glucosylgalactosyl-L-hydroxylysine
  3x4Hyp-3Hyp-GlcGalHyl-COL4A5: with 3 x (2S,4R)-4-hydroxyproline, (2S,3S)-3-hydroxyproline, O5-glucosylgalactosyl-L-hydroxylysine
  3Hyp-4Hyp-GlcGalHyl-COL6A5: with (2S,4R)-4-hydroxyproline, (2S,3S)-3-hydroxyproline, O5-glucosylgalactosyl-L-hydroxylysine
  3x4Hyp-3Hyp-GlcGalHyl-COL4A6: with 3 x (2S,4R)-4-hydroxyproline, (2S,3S)-3-hydroxyproline, O5-glucosylgalactosyl-L-hydroxylysine
  3Hyp-4Hyp-GlcGalHyl-COL6A6: with (2S,4R)-4-hydroxyproline, (2S,3S)-3-hydroxyproline, O5-glucosylgalactosyl-L-hydroxylysine
  3x4Hyp-3Hyp-GlcGalHyl-COL4A1(28-1669): with 3 x (2S,4R)-4-hydroxyproline, (2S,3S)-3-hydroxyproline, O5-glucosylgalactosyl-L-hydroxylysine
PMID: 10934207, 19075007, 12475640
Leads to: step 6

(6) PLOD3:Fe2+ dimer:Glucosyl-galactosyl-hydroxylysyl collagen propeptides dissociates
Inputs: PLOD3:Fe2+ dimer:Glucosyl-galactosyl-hydroxylysyl collagen propeptides [endoplasmic reticulum membrane]
Outputs: PLOD3:Fe2+ dimer [endoplasmic reticulum membrane] + Glucosyl-galactosyl-hydroxylysyl collagen propeptides [endoplasmic reticulum lumen]
Following the glucosylation of galactosyl-hydroxylysyl collagens by PLOD3, the collagens dissociate.
PMID: 10934207
Leads on, in another pathway, to: Association of procollagen type XIII (in Collagen chain trimerization); Association of procollagen type XIV (in Collagen chain trimerization); Association of procollagen type VI (in Collagen chain trimerization); Association of procollagen type XVI (in Collagen chain trimerization); Association of procollagen type III (in Collagen chain trimerization); Association of procollagen type XIX (in Collagen chain trimerization); Association of procollagen type V (in Collagen chain trimerization); Association of procollagen type XXIV (in Collagen chain trimerization); Association of procollagen type XXVII (in Collagen chain trimerization); Association of procollagen type IV (in Collagen chain trimerization); Association of procollagen type X (in Collagen chain trimerization); Association of procollagen type XVII (in Collagen chain trimerization); Association of procollagen type XXIII (in Collagen chain trimerization); Association of procollagen type XVIII (in Collagen chain trimerization); Association of procollagen type XII (in Collagen chain trimerization); Association of procollagen type XXVI (in Collagen chain trimerization); Association of procollagen type XXI (in Collagen chain trimerization); Association of procollagen type VII (in Collagen chain trimerization); Association of procollagen type XXII (in Collagen chain trimerization); Association of procollagen type II (in Collagen chain trimerization); Association of procollagen type IX (in Collagen chain trimerization); Association of procollagen type XX (in Collagen chain trimerization); Association of procollagen type XV (in Collagen chain trimerization); Association of procollagen type VIII (in Collagen chain trimerization); Association of procollagen type XI (in Collagen chain trimerization); Association of procollagen type I (in Collagen chain trimerization); Association of procollagen type XXV (in Collagen chain trimerization)

(7) PLOD3:Fe2+ dimer:Galactosyl-hydroxylysyl collagen propeptides dissociates
Inputs: PLOD3:Fe2+ dimer:Galactosyl-hydroxylysyl collagen propeptides [endoplasmic reticulum membrane]
Outputs: PLOD3:Fe2+ dimer [endoplasmic reticulum membrane] + Galactosyl-hydroxylysyl collagen propeptides [endoplasmic reticulum lumen]
The ER membrane-associated enzyme PLOD3 has collagen galactosyltransferase activity (Heikkinen et al. 2000, Wang et al. 2002), though the biological significance of this has been questioned (Schegg et al. 2009).
PMID: 10934207, 19075007, 12475640
Leads on, in another pathway, to: Association of procollagen type XIII (in Collagen chain trimerization); Association of procollagen type XIV (in Collagen chain trimerization); Association of procollagen type VI (in Collagen chain trimerization); Association of procollagen type XVI (in Collagen chain trimerization); Association of procollagen type III (in Collagen chain trimerization); Association of procollagen type XIX (in Collagen chain trimerization); Association of procollagen type V (in Collagen chain trimerization); Association of procollagen type XXIV (in Collagen chain trimerization); Association of procollagen type XXVII (in Collagen chain trimerization); Association of procollagen type IV (in Collagen chain trimerization); Association of procollagen type X (in Collagen chain trimerization); Association of procollagen type XVII (in Collagen chain trimerization); Association of procollagen type XXIII (in Collagen chain trimerization); Association of procollagen type XVIII (in Collagen chain trimerization); Association of procollagen type XII (in Collagen chain trimerization); Association of procollagen type XXVI (in Collagen chain trimerization); Association of procollagen type XXI (in Collagen chain trimerization); Association of procollagen type VII (in Collagen chain trimerization); Association of procollagen type XXII (in Collagen chain trimerization); Association of procollagen type II (in Collagen chain trimerization); Association of procollagen type IX (in Collagen chain trimerization); Association of procollagen type XX (in Collagen chain trimerization); Association of procollagen type XV (in Collagen chain trimerization); Association of procollagen type VIII (in Collagen chain trimerization); Association of procollagen type XI (in Collagen chain trimerization); Association of procollagen type I (in Collagen chain trimerization); Association of procollagen type XXV (in Collagen chain trimerization)